Reaction: [2-(trimethylamino)ethyl]phosphonate = 2-(dimethylaminoethyl)phosphonate + Activated methyl group
Not balanced or not checked.
Compounds:
- [2-(trimethylamino)ethyl]phosphonate (MNXM6076; chebi:149625), C5H14NO3P, charge 0, SMILES C[N+](C)(C)CCP(=O)([O-])O
- 2-(dimethylaminoethyl)phosphonate (MNXM6703; chebi:231836), C4H12NO3P, charge 0, SMILES C[NH+](C)CCP(=O)([O-])O
- Activated methyl group (MNXM730259; seedM:cpd13342)

The same reaction in each source database:
- ModelSEED: 2-Dimethylaminoethylphosphonate + Activated methyl group = 2-Trimethylaminoethylphosphonate

Names: R02592

Source identifiers: ModelSEED rxn06185
MetaNetX MNXR147709
